MNXR133282: glutamate--cysteine ligase

Reaction: L-gamma-Glutamyl-L-norvaline (MNXM168122) + ADP (MNXM40333) + phosphate (MNXM9) = ATP (MNXM3) + L-2-aminopentanoate (MNXM4024) + L-glutamate (MNXM741173)
Mass and charge balanced.
Compounds:
- L-gamma-Glutamyl-L-norvaline (MNXM168122; sabiorkM:21283), C10H18N2O5, charge 0, SMILES CCC[C@H](N=C(O)CC[C@H](N)C(=O)O)C(=O)O
- ADP (MNXM40333; chebi:456216), C10H12N5O10P2, charge -3, SMILES NC1=NC=NC2=C1N=CN2[C@@H]1O[C@H](COP(=O)([O-])OP(=O)([O-])[O-])[C@@H](O)[C@H]1O
- phosphate (MNXM9; chebi:43474), HO4P, charge -2, SMILES [H]OP(=O)([O-])[O-]
- ATP (MNXM3; chebi:30616), C10H12N5O13P3, charge -4, SMILES NC1=NC=NC2=C1N=CN2[C@@H]1O[C@H](COP(=O)([O-])OP(=O)([O-])OP(=O)([O-])[O-])[C@@H](O)[C@H]1O
- L-2-aminopentanoate (MNXM4024; chebi:58441), C5H11NO2, charge 0, SMILES CCC[C@H]([NH3+])C(=O)[O-]
- L-glutamate (MNXM741173; chebi:29985), C5H8NO4, charge -1, SMILES [NH3+][C@@H](CCC(=O)[O-])C(=O)[O-]
EC numbers: 6.3.2.2 (glutamate--cysteine ligase)

The same reaction in each source database:
- SABIO-RK 7208: ATP + L-Glutamate + L-Norvaline = ADP + Phosphate + L-gamma-Glutamyl-L-norvaline
